Ferritin (Ferritin (24 subunits of Ferritin H and Ferritin L))
Signalling relations curated in SPIKE. Organism: Homo sapiens.
Molecular Brain Research 65 (1999). 186,197

Complex with members: FTH1, FTL